alpha-N-acetylglucosaminidase
KEGG ortholog K01205
Symbol: NAGLU
EC: 3.2.1.50

[Reactions catalysed]
  G13038 + H2O <=> G13039 + N-Acetyl-D-glucosamine (R07816)

[Pathways]
  Glycosaminoglycan degradation (map00531)
  Metabolic pathways (map01100)
  Lysosome (map04142)

[Modules]
  Heparan sulfate degradation (M00078)

[Diseases]
  Mucopolysaccharidosis type III (H00130)
  Charcot-Marie-Tooth disease (H00264)
  Mucopolysaccharidosis (H00421)

[Functional classification]
  KEGG Orthology (KO) > Brite Hierarchies > Protein families: signaling and cellular processes > Exosome
  Enzymes > 3. Hydrolases > 3.2  Glycosylases > 3.2.1  Glycosidases, i.e. enzymes that hydrolyse O- and S-glycosyl compounds > 3.2.1.50  alpha-N-acetylglucosaminidase
  Exosome > Exosomal proteins > Exosomal proteins of other body fluids (saliva and urine)

[Genes in model organisms]
  Homo sapiens (human): NAGLU
  Mus musculus (house mouse): Naglu
  Drosophila melanogaster (fruit fly): Naglu
  Caenorhabditis elegans (nematode): K09E4.4
  Arabidopsis thaliana (thale cress): CYL1
  Rattus norvegicus (rat): Naglu
  Danio rerio (zebrafish): naglu
  Oryza sativa japonica (Japanese rice): 136355711, 9270735

[Cross-references]
  GO: 0004561

[References]
  Weber B et al. Cloning and expression of the gene involved in Sanfilippo B syndrome (mucopolysaccharidosis III B). Hum Mol Genet 5:771-7 (1996) PMID:8776591
